MNXR184623: plasmepsin II

Reaction: deoxyhemoglobin + H2O = Fe-protoporphyrin IX + 2 a globin fragment
Not balanced or not checked.
Compounds:
- deoxyhemoglobin (MNXM4007; chebi:5656)
- H2O (WATER; mnx:WATER), H2O, charge 0, SMILES [H]O[H]
- Fe-protoporphyrin IX (MNXM737849; seedM:cpd23052), C34H30FeN4O4, charge -1, SMILES C=CC1=C(C)C2=CC3=C(C=C)C(C)=C4C=C5C(C)=C(CCC(=O)[O-])C6=[N+]5[Fe-]5(N2C1=CC1=C(C)C(CCC(=O)[O-])=C([CH+]6)N15)N43
- a globin fragment (MNXM8654; metacycM:Globin-Fragments)
EC numbers: 3.4.23.39 (plasmepsin II)

The same reaction in each source database:
- ModelSEED rxn42459: H2O + Hemoglobins = Fe-protoporphyrin IX + 2 Globin-Fragments
